pyridinium-3,5-bisthiocarboxylic acid mononucleotide nickel chelatase
Rhea reaction RHEA:54784

Enzyme classification: EC 4.99.1.12, pyridinium-3,5-bisthiocarboxylic acid mononucleotide nickel chelatase
Equation: Ni(II)-pyridinium-3,5-bisthiocarboxylate mononucleotide = pyridinium-3,5-bisthiocarboxylate mononucleotide + Ni(2+)
Participants:
- Ni(II)-pyridinium-3,5-bisthiocarboxylate mononucleotide [Ni(II)-pyridinium-3,5-bisthiocarboxylate mononucleotide(1−)]: CHEBI:137373; formula C12H11NNiO9PS2, charge -1; SMILES O=C1S[Ni-]2[S+]=C(O)c3c[n+]([C@@H]4O[C@H](COP(=O)([O-])[O-])[C@@H](O)[C@H]4O)cc1c32
- pyridinium-3,5-bisthiocarboxylate mononucleotide [pyridinium-3,5-bisthiocarboxylate mononucleotide(3−)]: CHEBI:137372; formula C12H11NO9PS2, charge -3; SMILES O=C([S-])c1cc(C(=O)[S-])c[n+]([C@@H]2O[C@H](COP(=O)([O-])[O-])[C@@H](O)[C@H]2O)c1
- Ni(2+) [nickel(2+)]: CHEBI:49786; formula Ni, charge 2; SMILES [Ni+2]
Reaction SMILES (left to right): O=C1S[Ni-]2[S+]=C(O)C3=C[N+]([C@@H]4O[C@H](COP(=O)([O-])[O-])[C@@H](O)[C@H]4O)=CC1=C32>>O=C([S-])C1=CC(C(=O)[S-])=C[N+]([C@@H]2O[C@H](COP(=O)([O-])[O-])[C@@H](O)[C@H]2O)=C1.[Ni+2]
Status: approved, chemically balanced.
Cross-references: MetaCyc RXN-19051; KEGG R11921

Enzymes curated in Swiss-Prot (20 proteins, 20 organisms):
- Lactiplantibacillus plantarum (strain ATCC BAA-793 / NCIMB 8826 / WCFS1) (Lactobacillus plantarum): larC, Pyridinium-3,5-bisthiocarboxylic acid mononucleotide nickel insertion protein (F9UST1; experimental; PMID:24710389, PMID:27114550)
- Acetivibrio thermocellus (strain ATCC 27405 / DSM 1237 / JCM 9322 / NBRC 103400 / NCIMB 10682 / NRRL B-4536 / VPI 7372) (Clostridium thermocellum): larC, Pyridinium-3,5-bisthiocarboxylic acid mononucleotide nickel insertion protein (A3DCC8; by sequence model)
- Akkermansia muciniphila (strain ATCC BAA-835 / DSM 22959 / JCM 33894 / BCRC 81048 / CCUG 64013 / CIP 107961 / Muc): larC, Pyridinium-3,5-bisthiocarboxylic acid mononucleotide nickel insertion protein (B2ULM9; by sequence model)
- Alkaliphilus metalliredigens (strain QYMF): larC, Pyridinium-3,5-bisthiocarboxylic acid mononucleotide nickel insertion protein (A6TKJ0; by sequence model)
- Clostridium acetobutylicum (strain ATCC 824 / DSM 792 / JCM 1419 / IAM 19013 / LMG 5710 / NBRC 13948 / NRRL B-527 / VKM B-1787 / 2291 / W): larC, Pyridinium-3,5-bisthiocarboxylic acid mononucleotide nickel insertion protein (Q97KZ2; by sequence model)
- Clostridium kluyveri (strain ATCC 8527 / DSM 555 / NBRC 12016 / NCIMB 10680 / K1): larC, Pyridinium-3,5-bisthiocarboxylic acid mononucleotide nickel insertion protein (A5N505; by sequence model)
- Corynebacterium efficiens (strain DSM 44549 / YS-314 / AJ 12310 / JCM 11189 / NBRC 100395): larC, Pyridinium-3,5-bisthiocarboxylic acid mononucleotide nickel insertion protein (Q8FMY8; by sequence model)
- Corynebacterium glutamicum (strain ATCC 13032 / DSM 20300 / JCM 1318 / BCRC 11384 / CCUG 27702 / LMG 3730 / NBRC 12168 / NCIMB 10025 / NRRL B-2784 / 534): larC, Pyridinium-3,5-bisthiocarboxylic acid mononucleotide nickel insertion protein (Q8NMU4; by sequence model)
- Corynebacterium glutamicum (strain R): larC, Pyridinium-3,5-bisthiocarboxylic acid mononucleotide nickel insertion protein (A4QGM2; by sequence model)
- Desulfitobacterium hafniense (strain DSM 10664 / DCB-2): larC, Pyridinium-3,5-bisthiocarboxylic acid mononucleotide nickel insertion protein (B8G2K7; by sequence model)
- Desulfitobacterium hafniense (strain Y51): larC, Pyridinium-3,5-bisthiocarboxylic acid mononucleotide nickel insertion protein (Q24VE4; by sequence model)
- Geobacillus kaustophilus (strain HTA426): larC, Pyridinium-3,5-bisthiocarboxylic acid mononucleotide nickel insertion protein (Q5KYI8; by sequence model)
- Moorella thermoacetica (strain ATCC 39073 / JCM 9320): larC, Pyridinium-3,5-bisthiocarboxylic acid mononucleotide nickel insertion protein (Q2RFJ5; by sequence model)
- Nocardioides sp. (strain ATCC BAA-499 / JS614): larC, Pyridinium-3,5-bisthiocarboxylic acid mononucleotide nickel insertion protein (A1SD28; by sequence model)
- Staphylococcus epidermidis (strain ATCC 12228 / FDA PCI 1200): larC, Pyridinium-3,5-bisthiocarboxylic acid mononucleotide nickel insertion protein (Q8CTP4; by sequence model)
- Staphylococcus epidermidis (strain ATCC 35984 / DSM 28319 / BCRC 17069 / CCUG 31568 / BM 3577 / RP62A): larC, Pyridinium-3,5-bisthiocarboxylic acid mononucleotide nickel insertion protein (Q5HRE0; by sequence model)
- Staphylococcus saprophyticus subsp. saprophyticus (strain ATCC 15305 / DSM 20229 / NCIMB 8711 / NCTC 7292 / S-41): larC, Pyridinium-3,5-bisthiocarboxylic acid mononucleotide nickel insertion protein (Q4A0S3; by sequence model)
- Thermotoga maritima (strain ATCC 43589 / DSM 3109 / JCM 10099 / NBRC 100826 / MSB8): larC, Pyridinium-3,5-bisthiocarboxylic acid mononucleotide nickel insertion protein (Q9X059; by sequence model)
- Thermotoga petrophila (strain ATCC BAA-488 / DSM 13995 / JCM 10881 / RKU-1): larC, Pyridinium-3,5-bisthiocarboxylic acid mononucleotide nickel insertion protein (A5INL0; by sequence model)
- Thermotoga sp. (strain RQ2): larC, Pyridinium-3,5-bisthiocarboxylic acid mononucleotide nickel insertion protein (B1L8M5; by sequence model)

Literature: PMID:27114550
